N-succinyldiaminopimelate aminotransferase (Acetylornithine/succinyldiaminopimelate aminotransferase, argD, UniProt P18335)

Organism: Escherichia coli K-12
EC: 2.6.1.11; 2.6.1.17
Copies in the complex: 2

Function:
Involved in transaminase activity. Involved in both the arginine and lysine biosynthetic pathways.

Reactions catalysed:
N-Succinyl-2-amino-6-ketopimelate + L-Glutamic acid => N-Succinyl-L,L-2,6-diaminopimelate + Oxoglutaric acid